Organism: Homo sapiens

Regulation collected from pathway and interaction resources:
1. AR (Androgen receptor) regulates transcription of [this gene product] [HTRIdb; PMID 20610535]
2. FOXP3 (Forkhead box protein P3) regulates transcription of [this gene product] [HTRIdb; PMID 20554955]
3. HIF1A (Hypoxia-inducible factor 1-alpha) regulates transcription of [this gene product] [HTRIdb; PMID 19828020]
4. Binding partners, no direction known: APP [HINT, InnateDB; PMID 21244100, 21832049]; LMO3 [HPRD, SPIKE; PMID 16189514, 16713569]

Intercellular roles and location: intracellular

Target: CARF
Identifier: Q8N187
Protein name: Calcium-responsive transcription factor